A mathematical model

Component membrane
  values: V = -88.984 millivolt, R = 8314 joule per kilomole kelvin, T = 310 kelvin, F = 96485 coulomb per mole, stim_start = 100 ms, stim_end = 9.9999e+07 ms, stim_period = 1000 ms, stim_duration = 2 ms, stim_amplitude = -25.5 microA per microF
  I_st = {stim_amplitude if time >= stim_start and time <= stim_end and time - stim_start - floor((time - stim_start) / stim_period) * stim_period <= stim_duration; otherwise 0}
  d(V)/dtime = dVdt
  dVdt = -(i_Na + i_Ca_L + i_Ca_T + i_Kr + i_Ks + i_K_ATP + i_to + i_K1 + i_Kp + i_p_Ca + i_Na_b + i_Ca_b + i_NaK + i_NaCa + i_ns_Ca + I_st)
Component fast_sodium_current
  values: g_Na = 16 milliS per microF
  E_Na = R * T / F * ln(Nao / Nai)
  i_Na = g_Na * m^3 * h * j * (V - E_Na)
Component fast_sodium_current_m_gate
  values: m = 0.00079287, delta_m = 1e-05 millivolt
  E0_m = V + 47.13
  alpha_m = {0.32 * E0_m / (1 - exp((-0.1) * E0_m)) if abs(E0_m) >= delta_m; otherwise 3.2}
  beta_m = 0.08 * exp((-V) / 11)
  d(m)/dtime = alpha_m * (1 - m) - beta_m * m
Component fast_sodium_current_h_gate
  values: h = 0.992806
  alpha_h = {0.135 * exp((80 + V) / (-6.8)) if V < -40; otherwise 0}
  beta_h = {3.56 * exp(0.079 * V) + 310000 * exp(0.35 * V) if V < -40; otherwise 1 / (0.13 * (1 + exp((V + 10.66) / (-11.1))))}
  d(h)/dtime = alpha_h * (1 - h) - beta_h * h
Component fast_sodium_current_j_gate
  values: j = 0.995115
  alpha_j = {(-(127140 * exp(0.2444 * V) + 3.474e-05 * exp((-0.04391) * V))) * (V + 37.78) / (1 + exp(0.311 * (V + 79.23))) if V < -40; otherwise 0}
  beta_j = {0.1212 * exp((-0.01052) * V) / (1 + exp((-0.1378) * (V + 40.14))) if V < -40; otherwise 0.3 * exp((-2.535e-07) * V) / (1 + exp((-0.1) * (V + 32)))}
  d(j)/dtime = alpha_j * (1 - j) - beta_j * j
Component L_type_Ca_channel
  values: gamma_Nai = 0.75, gamma_Nao = 0.75, gamma_Ki = 0.75, gamma_Ko = 0.75, P_Ca = 0.00054 litre per farad ms, P_Na = 6.75e-07 litre per farad ms, P_K = 1.93e-07 litre per farad ms, gamma_Cai = 1, gamma_Cao = 0.341
  I_CaCa = P_Ca * 2^2 * V * F^2 / (R * T) * (gamma_Cai * Cai * exp(2 * V * F / (R * T)) - gamma_Cao * Cao) / (exp(2 * V * F / (R * T)) - 1)
  I_CaNa = P_Na * 1^2 * V * F^2 / (R * T) * (gamma_Nai * Nai * exp(1 * V * F / (R * T)) - gamma_Nao * Nao) / (exp(1 * V * F / (R * T)) - 1)
  I_CaK = P_K * 1^2 * V * F^2 / (R * T) * (gamma_Ki * Ki * exp(1 * V * F / (R * T)) - gamma_Ko * Ko) / (exp(1 * V * F / (R * T)) - 1)
  i_CaCa = d * f * f_Ca * I_CaCa
  i_CaNa = d * f * f_Ca * I_CaNa
  i_CaK = d * f * f_Ca * I_CaK
  i_Ca_L = i_CaCa + i_CaK + i_CaNa
Component L_type_Ca_channel_d_gate
  values: d = 3.53827e-06
  E0_d = V + 10
  d_infinity = 1 / (1 + exp((-E0_d) / 6.24))
  tau_d = {1 / (0.035 * 6.24) if abs(E0_d) < 1e-05; otherwise d_infinity * (1 - exp((-E0_d) / 6.24)) / (0.035 * E0_d)}
  alpha_d = d_infinity / tau_d
  beta_d = (1 - d_infinity) / tau_d
  d(d)/dtime = alpha_d * (1 - d) - beta_d * d
Component L_type_Ca_channel_f_gate
  values: f = 0.995259
  f_infinity = 1 / (1 + exp((V + 32) / 8)) + 0.6 / (1 + exp((50 - V) / 20))
  tau_f = 1 / (0.0197 * exp(-(0.0337 * (V + 10))^2) + 0.02)
  alpha_f = f_infinity / tau_f
  beta_f = (1 - f_infinity) / tau_f
  d(f)/dtime = alpha_f * (1 - f) - beta_f * f
Component L_type_Ca_channel_f_Ca_gate
  values: Km_Ca = 0.0006 millimolar
  f_Ca = 1 / (1 + Cai / Km_Ca)
Component T_type_Ca_channel
  values: g_CaT = 0.05 milliS per microF
  i_Ca_T = g_CaT * b * b * g * (V - E_Ca)
Component T_type_Ca_channel_b_gate
  values: b = 0.0010301
  b_inf = 1 / (1 + exp((-(V + 14)) / 10.8))
  tau_b = 3.7 + 6.1 / (1 + exp((V + 25) / 4.5))
  d(b)/dtime = (b_inf - b) / tau_b
Component T_type_Ca_channel_g_gate
  values: g = 0.934183
  g_inf = 1 / (1 + exp((V + 60) / 5.6))
  tau_g = {(-0.875) * V + 12 if V <= 0; otherwise 12}
  d(g)/dtime = (g_inf - g) / tau_g
Component rapid_delayed_rectifier_potassium_current
  g_Kr = 0.02614 * sqrt(Ko / 5.4)
  Rect = 1 / (1 + exp((V + 9) / 22.4))
  i_Kr = g_Kr * xr * Rect * (V - E_K)
Component rapid_delayed_rectifier_potassium_current_xr_gate
  values: xr = 0.000750058
  xr_infinity = 1 / (1 + exp((-(V + 21.5)) / 7.5))
  tau_xr = 1 / (0.00138 * (V + 14.2) / (1 - exp((-0.123) * (V + 14.2))) + 0.00061 * (V + 38.9) / (exp(0.145 * (V + 38.9)) - 1))
  d(xr)/dtime = (xr_infinity - xr) / tau_xr
Component slow_delayed_rectifier_potassium_current
  values: PNaK = 0.01833
  E_Ks = R * T / F * ln((Ko + PNaK * Nao) / (Ki + PNaK * Nai))
  g_Ks = 0.433 * (1 + 0.6 / (1 + (3.8e-05 / Cai)^1.4))
  i_Ks = g_Ks * xs1 * xs2 * (V - E_Ks)
Component slow_delayed_rectifier_potassium_current_xs1_gate
  values: xs1 = 0.0421517
  xs1_infinity = 1 / (1 + exp((-(V - 1.5)) / 16.7))
  tau_xs1 = 1 / (7.19e-05 * (V + 30) / (1 - exp((-0.148) * (V + 30))) + 0.000131 * (V + 30) / (exp(0.0687 * (V + 30)) - 1))
  d(xs1)/dtime = (xs1_infinity - xs1) / tau_xs1
Component slow_delayed_rectifier_potassium_current_xs2_gate
  values: xs2 = 0.08866
  xs2_infinity = 1 / (1 + exp((-(V - 1.5)) / 16.7))
  tau_xs2 = 4 / (7.19e-05 * (V + 30) / (1 - exp((-0.148) * (V + 30))) + 0.000131 * (V + 30) / (exp(0.0687 * (V + 30)) - 1))
  d(xs2)/dtime = (xs2_infinity - xs2) / tau_xs2
Component time_independent_potassium_current
  g_K1 = 0.75 * sqrt(Ko / 5.4)
  E_K = R * T / F * ln(Ko / Ki)
  i_K1 = g_K1 * K1_infinity * (V - E_K)
Component time_independent_potassium_current_K1_gate
  alpha_K1 = 1.02 / (1 + exp(0.2385 * (V - E_K - 59.215)))
  beta_K1 = 1 * (0.49124 * exp(0.08032 * (V - E_K + 5.476)) + exp(0.06175 * (V - E_K - 594.31))) / (1 + exp((-0.5143) * (V - E_K + 4.753)))
  K1_infinity = alpha_K1 / (alpha_K1 + beta_K1)
Component plateau_potassium_current
  values: g_Kp = 0.00552 milliS per microF
  Kp = 1 / (1 + exp((7.488 - V) / 5.98))
  i_Kp = g_Kp * Kp * (V - E_K)
Component ATP_sensitive_potassium_current
  values: nATP = 0.24, nicholsarea = 5e-05, ATPi = 3 millimolar, hATP = 2, kATP = 0.00025 millimolar
  g_K_ATP = 0.000193 / nicholsarea
  pATP = 1 / (1 + (ATPi / kATP)^hATP)
  GKbaraATP = g_K_ATP * pATP * (Ko / 4)^nATP
  i_K_ATP = GKbaraATP * (V - E_K)
Component transient_outward_current
  g_to = 0 * 0.5
  rvdv = exp(V / 100)
  i_to = g_to * zdv^3 * ydv * rvdv * (V - E_K)
Component transient_outward_current_zdv_gate
  values: zdv = 0.0119897
  alpha_zdv = 10 * exp((V - 40) / 25) / (1 + exp((V - 40) / 25))
  beta_zdv = 10 * exp((-(V + 90)) / 25) / (1 + exp((-(V + 90)) / 25))
  tau_zdv = 1 / (alpha_zdv + beta_zdv)
  zdv_ss = alpha_zdv / (alpha_zdv + beta_zdv)
  d(zdv)/dtime = (zdv_ss - zdv) / tau_zdv
Component transient_outward_current_ydv_gate
  values: ydv = 0.97497
  alpha_ydv = 0.015 / (1 + exp((V + 60) / 5))
  beta_ydv = 0.1 * exp((V + 25) / 5) / (1 + exp((V + 25) / 5))
  tau_ydv = 1 / (alpha_ydv + beta_ydv)
  ydv_ss = alpha_ydv / (alpha_ydv + beta_ydv)
  d(ydv)/dtime = (ydv_ss - ydv) / tau_ydv
Component sarcolemmal_calcium_pump
  values: K_mpCa = 0.0005 millimolar, I_pCa = 1.15 microA per microF
  i_p_Ca = I_pCa * Cai / (K_mpCa + Cai)
Component sodium_background_current
  values: g_Nab = 0.004 milliS per microF
  i_Na_b = g_Nab * (V - E_Na)
Component calcium_background_current
  values: g_Cab = 0.003016 milliS per microF
  E_Ca = R * T / (2 * F) * ln(Cao / Cai)
  i_Ca_b = g_Cab * (V - E_Ca)
Component sodium_potassium_pump
  values: I_NaK = 2 microA per microF, K_mNai = 10 millimolar, K_mKo = 1.5 millimolar
  sigma = 1 / 7 * (exp(Nao / 67.3) - 1)
  f_NaK = 1 / (1 + 0.1245 * exp((-0.1) * V * F / (R * T)) + 0.0365 * sigma * exp((-V) * F / (R * T)))
  i_NaK = I_NaK * f_NaK * 1 / (1 + (K_mNai / Nai)^2) * Ko / (Ko + K_mKo)
Component non_specific_calcium_activated_current
  values: K_m_ns_Ca = 0.0012 millimolar
  P_ns_Ca = 0 * 1.75e-07
  I_ns_Na = P_ns_Ca * 1^2 * V * F^2 / (R * T) * (gamma_Nai * Nai * exp(1 * V * F / (R * T)) - gamma_Nao * Nao) / (exp(1 * V * F / (R * T)) - 1)
  I_ns_K = P_ns_Ca * 1^2 * V * F^2 / (R * T) * (gamma_Ki * Ki * exp(1 * V * F / (R * T)) - gamma_Ko * Ko) / (exp(1 * V * F / (R * T)) - 1)
  i_ns_Na = I_ns_Na * 1 / (1 + (K_m_ns_Ca / Cai)^3)
  i_ns_K = I_ns_K * 1 / (1 + (K_m_ns_Ca / Cai)^3)
  i_ns_Ca = i_ns_Na + i_ns_K
Component Na_Ca_exchanger
  values: n_NaCa = 3, K_NaCa = 0.002 microA per microF, d_NaCa = 0.001, gamma = 0.5
  i_NaCa = K_NaCa * (exp(gamma * (n_NaCa - 2) * V * F / (R * T)) * Nai^n_NaCa * Cao - exp((gamma - 1) * (n_NaCa - 2) * V * F / (R * T)) * Nao^n_NaCa * Cai) / ((1 + d_NaCa * (Cai * Nao^n_NaCa + Cao * Nai^n_NaCa)) * (1 + Cai / 0.0069))
Component calcium_dynamics
  values: G_rel_max = 60000 per ms, G_rel_overload = 4000 per ms, tau_tr = 0.18 ms, K_mrel = 0.0008 millimolar, delta_Ca_ith = 0.00018 millimolar, CSQN_max = 10 millimolar, K_mCSQN = 0.8 millimolar, K_mup = 0.00092 millimolar, I_up = 5 millimolar per ms, Ca_NSR_max = 15 millimolar, Cai = 0.00034209 millimolar, Cao = 1.8 millimolar, Ca_JSR = 0.820429 millimolar, Ca_NSR = 2.78726 millimolar, K_mTn = 0.0005 millimolar, K_mCMDN = 0.00238 millimolar, Tn_max = 0.07 millimolar, CMDN_max = 0.05 millimolar, APtrack = 3.7458e-87, APtrack2 = 2.07066e-86, APtrack3 = 0.019242, Cainfluxtrack = 1.66013e-87 millimolar, OVRLDtrack = 1.97626e-323, OVRLDtrack2 = -2.47033e-323, OVRLDtrack3 = 2.2645e-282, CSQNthresh = 0.7, Logicthresh = 0.98
  V_JSR = 0.0048 / 0.68 * V_myo
  V_NSR = 0.0552 / 0.68 * V_myo
  d(APtrack)/dtime = {100 * (1 - APtrack) - 0.5 * APtrack if dVdt > 150; otherwise (-0.5) * APtrack}
  d(APtrack2)/dtime = {100 * (1 - APtrack2) - 0.5 * APtrack2 if APtrack < 0.2 and APtrack > 0.18; otherwise (-0.5) * APtrack2}
  d(APtrack3)/dtime = {100 * (1 - APtrack3) - 0.5 * APtrack3 if APtrack < 0.2 and APtrack > 0.18; otherwise (-0.01) * APtrack3}
  d(Cainfluxtrack)/dtime = {(-1) * A_cap * (i_CaCa + i_Ca_T - i_NaCa + i_p_Ca + i_Ca_b) / (2 * V_myo * F) if APtrack > 0.2; 0 if APtrack2 > 0.01 and APtrack <= 0.2; otherwise (-0.5) * Cainfluxtrack}
  d(OVRLDtrack)/dtime = {50 * (1 - OVRLDtrack) if 1 / (1 + K_mCSQN / Ca_JSR) > CSQNthresh and OVRLDtrack3 < 0.37 and APtrack3 < 0.37; otherwise (-0.5) * OVRLDtrack}
  d(OVRLDtrack2)/dtime = {50 * (1 - OVRLDtrack2) if OVRLDtrack > Logicthresh and OVRLDtrack2 < Logicthresh; otherwise (-0.5) * OVRLDtrack2}
  d(OVRLDtrack3)/dtime = {50 * (1 - OVRLDtrack3) if OVRLDtrack > Logicthresh and OVRLDtrack3 < Logicthresh; otherwise (-0.01) * OVRLDtrack3}
  G_rel = {G_rel_max * (Cainfluxtrack - delta_Ca_ith) / (K_mrel + Cainfluxtrack - delta_Ca_ith) * (1 - APtrack2) * APtrack2 if Cainfluxtrack > delta_Ca_ith; G_rel_overload * (1 - OVRLDtrack2) * OVRLDtrack2 if Cainfluxtrack <= delta_Ca_ith and OVRLDtrack2 > 0; otherwise 0}
  i_rel = G_rel * (Ca_JSR - Cai)
  i_up = I_up * Cai / (Cai + K_mup)
  K_leak = I_up / Ca_NSR_max
  i_leak = K_leak * Ca_NSR
  i_tr = (Ca_NSR - Ca_JSR) / tau_tr
  d(Ca_JSR)/dtime = 0.001 / (1 + CSQN_max * K_mCSQN / (K_mCSQN + Ca_JSR)^2) * (i_tr - i_rel)
  d(Ca_NSR)/dtime = 0.001 * ((-i_tr) * V_JSR / V_NSR - i_leak + i_up)
  d(Cai)/dtime = 0.001 / (1 + CMDN_max * K_mCMDN / (K_mCMDN + Cai)^2 + Tn_max * K_mTn / (K_mTn + Cai)^2) * ((-1) * A_cap * (i_CaCa + i_Ca_T - i_NaCa + i_p_Ca + i_Ca_b) / (2 * V_myo * F) + i_rel * V_JSR / V_myo + (i_leak - i_up) * V_NSR / V_myo)
Component ionic_concentrations
  values: Nai = 14.1776 millimolar, Nao = 132 millimolar, Ki = 138.379 millimolar, Ko = 4.5 millimolar, A_cap = 1.434e-07 cm2, preplength = 0.001 mm, radius = 0.00011 mm
  volume = pi * preplength * radius^2
  V_myo = 0.68 * volume
  d(Nai)/dtime = (-0.001) * (i_Na + i_CaNa + i_Na_b + i_ns_Na + i_NaCa * 3 + i_NaK * 3) * A_cap / (V_myo * F)
  d(Ki)/dtime = (-0.001) * (i_CaK + i_Kr + i_Ks + i_K1 + i_Kp + i_K_ATP + i_to + i_ns_K + (-i_NaK) * 2) * A_cap / (V_myo * F)

This is Updated Luo-Rudy Mammalian Ventricular Model II (CellML model, repository ModelEngineering/ExplorerSB).

Publication: PMID 10318671

This version was created by Penny Noble of Oxford University and is known to run in PCEnv and COR. This is the ENDOCARDIAL CELL VARIANT of the model.
ABSTRACT: BACKGROUND: A growing body of evidence suggests that heterogeneity of ion channel expression and electrophysiological characteristics is an important property of the ventricular myocardium. The 2 components of the delayed rectifier potassium current, IKr (rapid) and IKs (slow), play a dominant role in the repolarization of the action potential and are important determinants of its duration. METHODS AND RESULTS: In this report, the effects of heterogeneities of IKr and IKs on action potential duration (APD) and its rate dependence (adaptation) are studied with the use of the LRd model of a mammalian ventricular cell. Results demonstrate the importance of IKs density variations in heterogeneity of repolarization. Cells with reduced IKs (eg, mid-myocardial M cells) display long APD and steep dependence of APD on rate. Mechanistically, accumulation of IKs activation and increased sodium calcium exchange current, INaCa, secondary to Na+ accumulation at a fast rate underlie the steep APD-rate relation of these cells. When cells are electrotonically coupled in a multicellular fiber through resistive gap junction, APD differences are reduced. The results demonstrate strong dependence of APD heterogeneity on the degree of intercellular coupling even in the normal physiological range. Highly reduced coupling maximizes APD heterogeneity. CONCLUSIONS: Heterogeneity of IKs:IKr density strongly influences APD and its rate dependence. However, in the intact myocardium, the degree of gap-junction coupling may be an important factor that determines the manifestation of APD heterogeneity and dispersion of repolarization. The clinical significance of this study is in the context of repolarization abnormalities and associated arrhythmias (eg, long QT syndrome and torsade de pointes).
The complete paper reference is cited below:
Effects of IKr and IKs heterogeneity on action potential duration and its rate dependence: a simulation study, Prakash C. Viswanathan, BE; Robin M. Shaw, PhD; and Yoram Rudy, PhD, 1999, Circulation, 99, 2466-2474. PubMed ID: 10318671